Possible Homo sapiens genes, matched automatically to the figure's text: EIF2A, ATF2, ATF4, CREB1
Possible Mus musculus genes, matched automatically to the figure's text: Eif2a, sal, Atf2, Atf4, Creb1

Caption: This schematic illustrates the proposed mechanisms of how SAL induces HbF. To achieve control of the integrated stress response, eIF2α is phosphorylated when one of four kinases is activated by a stress stimulus. Normally this negative feedback loop recruits p-eIF2α through the downstream activation of GADD34 or CReP to regenerate active eIF2 to control cellular homeostasis. However, SAL, a known dephosphorylation inhibitor of phoso-eIF2α inhibits protein phosphatase 1 enzyme function causing a net result of increased phoso-eIF2α levels, which activates the downstream ATF4 transcription factor. Increased levels of ATF4 protein translocate to the nucleus to bind to the γ-globin promoter at the predicted binding sites, leading to an increase in HbF. In sickle progenitors, γ-globin synthesis is increased upon SAL treatment and simultaneously decreasing ROS and sickling. The dual action of SAL in sickled erythroid progenitors makes it an ideal candidate for SCD and other hemoglobinopathy treatments.
Paper: Salubrinal induces fetal hemoglobin expression via the stress-signaling pathway in human sickle erythroid progenitors and sickle cell disease mice. Nicole H. Lopez, et al. PLoS One. 2022;17(5):e0261799. PMC9154101, F7
Pathway figure: HbF induction by SAL
